FGF13 isoform 1 and 2
Organism: Mus musculus
Type: Gene Ontology causal activity model
Gene products: Fgf13

Steps, upstream to downstream:
1. activity of Fgf13 [PMID 34010636]
   is causally upstream of or within step 2 (neurogenesis) [PMID 34010636]
2. neurogenesis
   occurs in: neural stem cell [PMID 34010636]
Other statements:
- Fgf13 (located in cytoplasm (part of neural stem cell)) [PMID 34010636]
- Fgf13 (located in nucleus (part of neural stem cell)) [PMID 34010636]